RHEA:39155: (3R)-hydroxyoctadecanoyl-CoA = (2E)-octadecenoyl-CoA + H2O

Left side:
- (3R)-hydroxyoctadecanoyl-CoA [(R)-3-hydroxystearoyl-CoA(4−)]: CHEBI:76374; formula C39H66N7O18P3S, charge -4; SMILES CCCCCCCCCCCCCCC[C@@H](O)CC(=O)SCCNC(=O)CCNC(=O)[C@H](O)C(C)(C)COP(=O)([O-])OP(=O)([O-])OC[C@H]1O[C@@H](n2cnc3c(N)ncnc32)[C@H](O)[C@@H]1OP(=O)([O-])[O-]
Right side:
- (2E)-octadecenoyl-CoA [trans-2-octadecenoyl-CoA(4−)]: CHEBI:71412; formula C39H64N7O17P3S, charge -4; SMILES CCCCCCCCCCCCCCC/C=C/C(=O)SCCNC(=O)CCNC(=O)[C@H](O)C(C)(C)COP(=O)([O-])OP(=O)([O-])OC[C@H]1O[C@@H](n2cnc3c(N)ncnc32)[C@H](O)[C@@H]1OP(=O)([O-])[O-]
- H2O [water]: CHEBI:15377; formula H2O, charge 0; SMILES O
Reaction SMILES (left to right): CCCCCCCCCCCCCCC[C@@H](O)CC(=O)SCCNC(=O)CCNC(=O)[C@H](O)C(C)(C)COP(=O)([O-])OP(=O)([O-])OC[C@H]1O[C@@H](N2C=NC3=C2N=CN=C3N)[C@H](O)[C@@H]1OP(=O)([O-])[O-]>>CCCCCCCCCCCCCCC/C=C/C(=O)SCCNC(=O)CCNC(=O)[C@H](O)C(C)(C)COP(=O)([O-])OP(=O)([O-])OC[C@H]1O[C@@H](N2C=NC3=C2N=CN=C3N)[C@H](O)[C@@H]1OP(=O)([O-])[O-].[H]O[H]
Status: approved, chemically balanced.
Gene Ontology function: GO:0080023 (2E)-enoyl-CoA hydratase activity
Specific form of: a long-chain (3R)-hydroxyacyl-CoA = a long-chain (2E)-enoyl-CoA + H2O (RHEA:78931)

Enzymes curated in Swiss-Prot (12 proteins, 8 organisms):
- Homo sapiens (Human): HACD1, Very-long-chain (3R)-3-hydroxyacyl-CoA dehydratase 1 (B0YJ81; physiological direction left-to-right; experimental; PMID:18554506); HSD17B4, Peroxisomal multifunctional enzyme type 2 (P51659; physiological direction right-to-left; curator inference; PMID:15060085); HACD2, Very-long-chain (3R)-3-hydroxyacyl-CoA dehydratase 2 (Q6Y1H2; physiological direction left-to-right; experimental; PMID:18554506)
- Saccharomyces cerevisiae (strain ATCC 204508 / S288c) (Baker's yeast): PHS1, Very-long-chain (3R)-3-hydroxyacyl-CoA dehydratase PHS1 (P40857; physiological direction left-to-right; experimental; PMID:17719544)
- Bos taurus (Bovine): HACD2, Very-long-chain (3R)-3-hydroxyacyl-CoA dehydratase 2 (Q2KIP8; physiological direction left-to-right; by similarity)
- Canis lupus familiaris (Dog) (Canis familiaris): HACD1, Very-long-chain (3R)-3-hydroxyacyl-CoA dehydratase 1 (Q4W1W1; physiological direction left-to-right; by similarity)
- Mus musculus (Mouse): Hsd17b4, Peroxisomal multifunctional enzyme type 2 (P51660; physiological direction right-to-left; by similarity); Hacd2, Very-long-chain (3R)-3-hydroxyacyl-CoA dehydratase 2 (Q9D3B1; physiological direction left-to-right; by similarity); Hacd1, Very-long-chain (3R)-3-hydroxyacyl-CoA dehydratase 1 (Q9QY80; physiological direction left-to-right; by similarity)
- Ovis aries (Sheep): HACD1, Very-long-chain (3R)-3-hydroxyacyl-CoA dehydratase 1 (Q9N1R5; physiological direction left-to-right; by similarity)
- Pongo abelii (Sumatran orangutan) (Pongo pygmaeus abelii): HACD2, Very-long-chain (3R)-3-hydroxyacyl-CoA dehydratase 2 (Q5RBK3; physiological direction left-to-right; by similarity)
- Rattus norvegicus (Rat): Hsd17b4, Peroxisomal multifunctional enzyme type 2 (P97852; physiological direction right-to-left; by similarity)

Literature: PMID:18554506
